MNXR119426: costunolide 3-hydroxylase

Reaction: 3beta-hydroxycostunolide + an oxidized flavin + H2O = a reduced flavin + O2 + (+)-costunolide
Not balanced or not checked.
Compounds:
- 3beta-hydroxycostunolide (MNXM148648; chebi:144560), C15H20O3, charge 0, SMILES C=C1C(=O)O[C@@H]2/C=C(\C)[C@@H](O)C/C=C(\C)CC[C@@H]12
- an oxidized flavin (MNXM729100; chebi:60531), C12H8N4O2*, charge -1, SMILES [*]N1C2=CC(C)=C(C)C=C2N=C2C(=O)[N-]C(=O)N=C21
- H2O (WATER; mnx:WATER), H2O, charge 0, SMILES [H]O[H]
- a reduced flavin (MNXM728238; chebi:62787), C12H11N4O2*, charge 0, SMILES [*]N1C2=CC(C)=C(C)C=C2NC2=C1NC(=O)NC2=O
- O2 (MNXM735438; chebi:15379), O2, charge 0, SMILES O=O
- (+)-costunolide (MNXM735753; chebi:3900), C15H20O2, charge 0, SMILES C=C1C(=O)O[C@@H]2/C=C(\C)CC/C=C(\C)CC[C@@H]12
EC numbers: 1.14.14

The same reaction in each source database:
- MetaCyc RXN-15533 (costunolide 3-hydroxylase): (+)-costunolide (12,6alpha) + a reduced [NADPH-hemoprotein reductase] + dioxygen => 3beta-hydroxycostunolide + an oxidized [NADPH-hemoprotein reductase] + H2O
